Organism: Roseiflexus castenholzii DSM 13941
Source: RegPrecise 3
Regulator type: Transcription factor
Regulation mode: repressor
Size: 2 genes in 1 operons
Method: comparative genomics reconstruction; positions are relative to the first gene's start codon

Regulated operons:
Operon acrB-hlyD
  Site: ATTTTACTGTATAGTAGTCT at -156 (score 6.6)
  acrB (Rcas_4170): Probable multidrug efflux system from RND family, AcrB pore domain
  hlyD (Rcas_4169): secretion protein HlyD family protein

Regulon: Caur_3401 regulon
Biological process: Multidrug resistance; Multidrug efflux
Regulator family: TetR
Regulator locus tag: Rcas_4171
Regulog: Caur_3401 - Chloroflexia
